Organism: Homo sapiens

Regulation collected from pathway and interaction resources:
1. NR3C1 (Glucocorticoid receptor) induces transcription of [this gene product] [ExTRI, NTNU.Curated; PMID 23342266]
2. hsa-miR-185 targets the mRNA of [this gene product] [miRTarBase; PMID 32687062]
3. Binding partners, no direction known: ACD [BioGRID, HINT, HPRD, IntAct, Lit-BM-17, SPIKE; PMID 26365187, 15181449, 15231715, 15383534, 16880378, 17632522, 26496610, 28393830, 28393832, 33961781, 35140887, 37215005, 17237767, 17237768, 16189514, 21044950, 31515488, 16713569]; CTC1 [DIP, HINT; PMID 22763445, 37215005]; STN1 [DIP, HINT; PMID 22763445, 37215005]; TERF1 [HINT, HPRD, SPIKE; PMID 26496610, 33961781, 12768206, 17145710]; TERF2 [HINT, IntAct, SPIKE; PMID 15383534, 19287395, 19651898, 26496610, 33961781, 35271311, 17145710]; TERF2IP [HINT, SPIKE; PMID 15383534, 16880378, 26496610, 33961781, 17145710]; TINF2 [HINT, IntAct, Lit-BM-17, SPIKE; PMID 15316005, 26496610, 33961781, 35271311, 21044950, 12768206, 15181449, 15231715, 15383534, 20811636, 17145710]

Intercellular roles and location: intracellular

Target: POT1
Identifier: Q9NUX5
Protein name: Protection of telomeres protein 1